Organism: Mycoplasmopsis pulmonis (strain UAB CTIP) (Mycoplasma pulmonis)

Member: Phosphate acyltransferase, gene plsX (MYPU_1620), UniProt Q98R48, EC 2.3.1.274
  a fatty acyl-[ACP] + phosphate = an acyl phosphate + holo-[ACP] [RHEA:42292]
  Location: Cytoplasm
  Function: Catalyzes the reversible formation of acyl-phosphate (acyl-PO(4)) from acyl-[acyl-carrier-protein] (acyl-ACP). This enzyme utilizes acyl-ACP as fatty acyl donor, but not acyl-CoA.
  Evidence for the pathway: by sequence model
Member: Glycerol-3-phosphate acyltransferase, gene plsY (MYPU_2950), UniProt Q98QR6, EC 2.3.1.275
  an acyl phosphate + sn-glycerol 3-phosphate = a 1-acyl-sn-glycero-3-phosphate + phosphate [RHEA:34075]
  Location: Cell membrane; Multi-pass membrane protein
  Evidence for the pathway: by sequence model

Pathway: phospholipid metabolism (lipid metabolism) in Mycoplasmopsis pulmonis (strain UAB CTIP) (Mycoplasma pulmonis).
